# Muscle Rigidity
Organism: Homo sapiens
Source: DisGeNet, disease

Members (5):
- CYP2D6, GCH1, NPY, NTS, PDE8B